Tetrahydrofolate interconversion in Wigglesworthia glossinidia brevipalpis

Class: One-carbon metabolism

Member: Bifunctional protein FolD, gene folD (WIGBR2420), UniProt Q8D2W0, EC 1.5.1.5, 3.5.4.9
  (6R)-5,10-methylene-5,6,7,8-tetrahydrofolate + NADP(+) = (6R)-5,10-methenyltetrahydrofolate + NADPH [RHEA:22812]
  (6R)-5,10-methenyltetrahydrofolate + H2O = (6R)-10-formyltetrahydrofolate + H(+) [RHEA:23700]
  Function: Catalyzes the oxidation of 5,10-methylenetetrahydrofolate to 5,10-methenyltetrahydrofolate and then the hydrolysis of 5,10-methenyltetrahydrofolate to 10-formyltetrahydrofolate.
  Evidence for the pathway: by sequence model
Member: Serine hydroxymethyltransferase, gene glyA (WIGBR5010), UniProt Q8D253, EC 2.1.2.1
  (6R)-5,10-methylene-5,6,7,8-tetrahydrofolate + glycine + H2O = (6S)-5,6,7,8-tetrahydrofolate + L-serine [RHEA:15481]
  Cofactors: pyridoxal 5'-phosphate
  Location: Cytoplasm
  Function: Catalyzes the reversible interconversion of serine and glycine with tetrahydrofolate (THF) serving as the one-carbon carrier. This reaction serves as the major source of one-carbon groups required for the biosynthesis of purines, thymidylate, methionine, and other important biomolecules. Also exhibits THF-independent aldolase activity toward beta-hydroxyamino acids, producing glycine and aldehydes, via a retro-aldol mechanism.
  Evidence for the pathway: by sequence model
